Organism: Homo sapiens
Source: PhosphoSitePlus regulatory sites

Modified sites with a known effect (11):
- S31 O-GlcNAc: IPPHVQKsVNNDMIV | function: molecular association, regulation; protein conformation | process: signaling pathway regulation | protein binding: TGFBR1 (disrupted) | note: downstream TGF-? signaling | PMID 33234595
- S213 phosphorylation: TRKLMEFsEHCAIIL | process: cell growth, altered | PMID 9155023
- Y259 phosphorylation: KGRFAEVyKAKLKQN | domain PK_Tyr_Ser-Thr | function: enzymatic activity, induced | process: transcription, altered | PMID 9169454
- Y284 phosphorylation: KIFPYEEyASWKTEK | domain PK_Tyr_Ser-Thr | function: molecular association, regulation | process: cytoskeletal reorganization; cell growth, altered | protein binding: GRB2 (induced); SHC1 (induced) | note: important for TGF beta -induced cell invasion; stimulates cell invasion;  important for TGF-beta-mediated activation of p38MAPK | PMID 17440088; 18174260
- Y336 phosphorylation: AKGNLQEyLTRHVIS | domain PK_Tyr_Ser-Thr | function: activity, induced; enzymatic activity, induced; phosphorylation | process: transcription, altered; signaling pathway regulation | PMID 24983314; 9169454
- S409 phosphorylation: LRLDPTLsVDDLANS | domain PK_Tyr_Ser-Thr | function: enzymatic activity, induced | PMID 9155023
- S416 phosphorylation: SVDDLANsGQVGTAR | domain PK_Tyr_Ser-Thr | function: enzymatic activity, inhibited | PMID 9155023
- Y424 phosphorylation: GQVGTARyMAPEVLE | domain PK_Tyr_Ser-Thr | function: enzymatic activity, induced | process: transcription, altered | PMID 9169454
- Y470 phosphorylation: AVGEVKDyEPPFGSK | domain PK_Tyr_Ser-Thr | function: activity, induced; phosphorylation | process: signaling pathway regulation | note: regulates cell morphology, induces phosphorylation and activation of SMAD3, expression of E-cadherin, collagen synthesis and renal fibrosis; regulates TGF-beta1-mediated activation of canonical signaling | PMID 24983314
- K556 neddylation: GRSCSEEkIPEDGSL | function: protein stabilization; ubiquitination | note: antagonizes its ubiquitination | PMID 23290524
- K567 neddylation: DGSLNTTk_______ | function: protein stabilization; ubiquitination | note: antagonizes its ubiquitination | PMID 23290524

Protein: TGFBR2 (transforming growth factor beta receptor 2)
Protein type: EC 2.7.11.30; KINASE; Kinase, protein; Membrane protein, integral; Oncoprotein; Protein kinase, Ser/Thr (receptor); Protein kinase, TKL
UniProt: P37173
